L-alanine:2-oxoglutarate aminotransferase
KEGG reaction R00258

Equation:
L-Alanine + 2-Oxoglutarate <=> Pyruvate + L-Glutamate

Compounds:
  Pyruvate (C00022, C3H4O3)
  L-Glutamate (C00025, C5H9NO4)
  2-Oxoglutarate (C00026, C5H6O5)
  L-Alanine (C00041, C3H7NO2)

Substrate-product pairs:
  L-Glutamate / 2-Oxoglutarate (RC00006)
  Pyruvate / L-Alanine (RC00008)

Pathways:
  Arginine biosynthesis (map00220)
  Alanine, aspartate and glutamate metabolism (map00250)
  Carbon fixation by Calvin cycle (map00710)
  Metabolic pathways (map01100)
  Microbial metabolism in diverse environments (map01120)
  Carbon metabolism (map01200)
  2-Oxocarboxylic acid metabolism (map01210)
  Biosynthesis of amino acids (map01230)

Modules:
  C4-dicarboxylic acid cycle, NAD - malic enzyme type (M00171)

Enzymes:
  alanine transaminase (EC 2.6.1.2)

Orthologs:
  alanine transaminase (GPT, ALT, K00814): human GPT, GPT2; budding yeast ALT2, ALT1; Arabidopsis AlaAT1, ALAAT2
  alanine-synthesizing transaminase (alaA, K14260): E. coli alaA
  glutamate--glyoxylate aminotransferase (GGAT, K14272): Arabidopsis GGT1, AOAT2

Cross-references:
  RHEA: 19456
